Pathway: AMP biosynthesis via de novo pathway
Organism: Listeria monocytogenes serovar 1/2a (strain ATCC BAA-679 / EGD-e)

Class: Purine metabolism

Sub-pathway: AMP from IMP
Step 1 of 2: Adenylosuccinate synthetase, gene purA (lmo0055), UniProt Q8YAR1, EC 6.3.4.4
  IMP + L-aspartate + GTP = N(6)-(1,2-dicarboxyethyl)-AMP + GDP + phosphate + 2 H(+) [RHEA:15753]
  Cofactors: Mg(2+)
  Location: Cytoplasm
  Function: Plays an important role in the de novo pathway of purine nucleotide biosynthesis. Catalyzes the first committed step in the biosynthesis of AMP from IMP.
  Evidence for the pathway: by sequence model
